Possible Homo sapiens genes, matched automatically to the figure's text: PC, CDKN1A, TLR9, S100A8, IL1A, PPIF, MAP3K8, IL17A, TLR3, ERBB2, CD44
Possible Mus musculus genes, matched automatically to the figure's text: pc, Cdkn1a, Tlr9, S100a8, Il1a, Ppif, Map3k8, Il17a, Tlr3, Erbb2, Cd44

Caption: Transcriptomic effects of ozone exposure dependent on Cd44 and Rhamm signaling. Principal component analysis (PCA) of C57BL/6J (wildtype, WT) cells, Cd44-deficient cells (CD44 KO) and Hmmr-deficient cells (RHAMM KO) before and after in vitro ozone exposure with associated network analysis of CD44KO cells vs. WT cells and RHAMM KO cells vs. WT cells. Blue color in the network analysis denotes downregulated pathways, while orange color denotes upregulated pathways
Paper: Hyaluronan Signaling Ameliorates the Epithelial Injury Response and Barrier Disruption After Ozone Exposure. Jonas Ritter, et al. Biomolecules. 2026 Jun;16(6). PMC13296466, F4
Pathway figure: Transcriptomic effects of ozone exposure dependent on Cd44 and Rhamm signaling
